Extrarenal Effects of Aldosterone on Potassium Homeostasis
Extrarenal Effects of Aldosterone on Potassium Homeostasis. Biff F. Palmer, et al. Kidney360. 2022 Mar 31;3(3):561-568. PMC9034816, F2

Overview of normal K+ homeostasis. Absorption of K+ from the gastrointestinal tract is faster than kidney excretion, necessitating a shift of K+ into the cell to guard against pathologic rises in extracellular K+ concentration. Insulin, catecholamines, and aldosterone all act to shift K+ into the intracellular space through effects that increase the activity of the Na+-K+-ATPase pump. Kidney K+ excretion eventually matches dietary intake such that total body K+ content is maintained within a narrow range. A brief summary of kidney K+ handling is depicted. There is evidence that kidney K+ excretion is initiated through a gastric-kidney signaling pathway as early as entry of dietary K+ into the stomach. Approximately 10% of dietary K+ is excreted in the colon. This component of K+ handling increases as CKD progresses. PT, proximal tubule; TAL, thick ascending limb.
